1-deoxy-D-xylulose 5-phosphate biosynthesis in Thermus thermophilus (strain ATCC BAA-163 / DSM 7039 / HB27)

Class: Metabolic intermediate biosynthesis

Sub-pathway: 1-deoxy-D-xylulose 5-phosphate from D-glyceraldehyde 3-phosphate and pyruvate
Step 1 of 1: 1-deoxy-D-xylulose-5-phosphate synthase, gene dxs (TT_C1614), UniProt Q72H81, EC 2.2.1.7
  D-glyceraldehyde 3-phosphate + pyruvate + H(+) = 1-deoxy-D-xylulose 5-phosphate + CO2 [RHEA:12605]
  Cofactors: Mg(2+), thiamine diphosphate
  Function: Catalyzes the acyloin condensation reaction between C atoms 2 and 3 of pyruvate and glyceraldehyde 3-phosphate to yield 1-deoxy-D-xylulose-5-phosphate (DXP).
  Evidence for the pathway: by sequence model
